Diazepam
organism not stated, Comparative Toxicogenomics Database, MeSH D003975

Diazepam results in increased expression of mRNA:
- EGR1 (PMID 16185722)

Interactions in context:
- [Diazepam co-treated with honokiol] results in increased activity of [GABRA1 protein binds to GABRB2 protein binds to GABRG2 protein] (PMID 21699169)
- Diazepam results in increased activity of [GABRA1 protein binds to GABRB2 protein binds to GABRG2 protein] (PMID 21699169)
